MUC3A (Homo sapiens): relations recorded in Comparative Toxicogenomics Database
Pathway Commons computed the links between genes from records about chemicals. Many just mean that two genes share a chemical or a treatment in the cited papers.

MUC3A has its expression controlled by NOG [PMID 27188386].
MUC3A is affected by 17beta-estradiol [PMID 31614463]; BKM120 [PMID 36139627]; cadmium atom [PMID 24376830]; dorsomorphin [PMID 27188386]; panobinostat [PMID 27188386]; sodium arsenite [PMID 34032870]; sotorasib [PMID 36139627]; sulforaphane [PMID 31838189]; tebuconazole [PMID 30458266]; trametinib [PMID 36139627].